Butanoate metabolism in Roseburia hominis (strain DSM 16839 / JCM 17582 / NCIMB 14029 / A2-183)

Class: Lipid metabolism

Member: Butyryl-CoA:acetate CoA-transferase, gene RHOM_13820, UniProt G2SYC0, EC 2.8.3.-
  butanoyl-CoA + acetate => butanoate + acetyl-CoA [RHEA:30071] PMID:16385128
  propanoyl-CoA + acetate => propanoate + acetyl-CoA [RHEA:23520] PMID:16385128
  Evidence for the pathway: curator inference
